MNXR115531: procollagen N-endopeptidase

Reaction: an N-terminal domain of procollagen (MNXM1096812) + a procollagen without the N-terminal domain (MNXM11129) = a procollagen (MNXM21205) + H2O (WATER)
Not balanced or not checked.
EC numbers: 3.4.24.14 (procollagen N-endopeptidase)

The same reaction in each source database:
- MetaCyc 3.4.24.14-RXN: H2O + a procollagen => a procollagen without the N-terminal domain + an N-terminal domain of procollagen
